Organism: Brucella melitensis biotype 1 (strain ATCC 23456 / CCUG 17765 / NCTC 10094 / 16M)

Sub-pathway: N-formimidoyl-L-glutamate from L-histidine
Step 1 of 3: Bifunctional imidazolonepropionase/histidine ammonia-lyase, gene hutIH (BMEII0368), UniProt Q8YD09, EC 3.5.2.7, 4.3.1.3
  4-imidazolone-5-propanoate + H2O = N-formimidoyl-L-glutamate [RHEA:23660]
  L-histidine = trans-urocanate + NH4(+) [RHEA:21232]
  Cofactors: Zn(2+), Fe(3+)
  Location: Cytoplasm
  Function: Catalyzes the hydrolytic cleavage of the carbon-nitrogen bond in imidazolone-5-propanoate to yield N-formimidoyl-L-glutamate. It is the third step in the universal histidine degradation pathway.
Step 2 of 3: Urocanate hydratase, gene hutU (BMEII0365), UniProt Q8YD12, EC 4.2.1.49
  4-imidazolone-5-propanoate = trans-urocanate + H2O [RHEA:13101]
  Cofactors: NAD(+)
  Location: Cytoplasm
  Evidence for the pathway: by sequence model
Step 3 of 3: Bifunctional imidazolonepropionase/histidine ammonia-lyase, gene hutIH (BMEII0368), UniProt Q8YD09, EC 3.5.2.7, 4.3.1.3
  4-imidazolone-5-propanoate + H2O = N-formimidoyl-L-glutamate [RHEA:23660]
  L-histidine = trans-urocanate + NH4(+) [RHEA:21232]
  Cofactors: Zn(2+), Fe(3+)
  Location: Cytoplasm
  Evidence for the pathway: by sequence model

Pathway: L-histidine degradation into L-glutamate (amino-acid degradation) in Brucella melitensis biotype 1 (strain ATCC 23456 / CCUG 17765 / NCTC 10094 / 16M).
